Reduced fitness or even mortality, Acidosis, hypovolemic shock and organ dysfunction leads to Impaired recruitment , Population trajectory
Key event relationship 1171, AOP-Wiki
Upstream event: Reduced fitness or even mortality, Acidosis, hypovolemic shock and organ dysfunction
Downstream event: Impaired recruitment , Population trajectory

Part of:
- Anticoagulant rodenticide inhibition of vitamin K epoxide reductase resulting coagulopathy and hemorrhage (AOP 187)